inosine-5'-phosphate biosynthesis III (MetaCyc pathway; reactions matched in BKMS-react)

1. ATP + 5-amino-1-(5-phospho-D-ribosyl)imidazole-4-carboxylate + L-aspartate = ADP + phosphate + (S)-2-[5-amino-1-(5-phospho-D-ribosyl)imidazole-4-carboxamido]succinate
   enzyme: phosphoribosylaminoimidazolesuccinocarboxamide synthase (EC 6.3.2.6) [Homo sapiens PAICS; Mus musculus Paics; Saccharomyces cerevisiae S288C ADE1; Escherichia coli K-12 purC; Arabidopsis thaliana PUR7; Bacillus subtilis subsp. subtilis str. 168 purC]
   note: natural substrates
   ids: KEGG R04591; MetaCyc SAICARSYN-RXN; BRENDA BR122
2. IMP + H2O = 5-formamido-1-(5-phospho-D-ribosyl)imidazole-4-carboxamide
   enzyme: IMP cyclohydrolase (EC 3.5.4.10) [Homo sapiens ATIC; Mus musculus Atic; Saccharomyces cerevisiae S288C ADE16, ADE17; Escherichia coli K-12 purH; Bacillus subtilis subsp. subtilis str. 168 purH]
   note: natural substrates
   ids: KEGG R01127; MetaCyc IMPCYCLOHYDROLASE-RXN; SABIO-RK 123; BRENDA BR19263
3. ATP + 5-amino-1-(5-phospho-D-ribosyl)imidazole + HCO3- + H+ = ADP + phosphate + 5-carboxyamino-1-(5-phospho-D-ribosyl)imidazole
   enzyme: 5-(carboxyamino)imidazole ribonucleotide synthase (EC 6.3.4.18) [Escherichia coli K-12 purK; Bacillus subtilis subsp. subtilis str. 168 purK]
   note: natural substrates
   ids: KEGG R07404; MetaCyc RXN0-742; SABIO-RK 8893; BRENDA BR48708
4. ATP + formate + 5-amino-1-(5-phospho-D-ribosyl)imidazole-4-carboxamide = ADP + phosphate + 5-formamido-1-(5-phospho-D-ribosyl)imidazole-4-carboxamide
   enzyme: formate-phosphoribosylaminoimidazolecarboxamide ligase (EC 6.3.4.23)
   note: purP; natural substrates
   ids: KEGG R06975; MetaCyc RXN-10066; BRENDA BR50732
5. (S)-2-[5-amino-1-(5-phospho-D-ribosyl)imidazole-4-carboxamido]succinate = fumarate + 5-amino-1-(5-phospho-D-ribosyl)imidazole-4-carboxamide
   enzyme: adenylosuccinate lyase (EC 4.3.2.2) [Homo sapiens ADSL; Mus musculus Adsl; Saccharomyces cerevisiae S288C ADE13; Escherichia coli K-12 purB; Bacillus subtilis subsp. subtilis str. 168 purB]
   note: natural substrates
   ids: KEGG R04559; MetaCyc AICARSYN-RXN; SABIO-RK 121; BRENDA BR12741
6. 5-carboxyamino-1-(5-phospho-D-ribosyl)imidazole = 5-amino-1-(5-phospho-D-ribosyl)imidazole-4-carboxylate
   enzyme: 5-(carboxyamino)imidazole ribonucleotide mutase (EC 5.4.99.18) [Escherichia coli K-12 purE; Bacillus subtilis subsp. subtilis str. 168 purE]
   note: The EC number 5.4.99.18 has been proposed for this reaction, but has not been approved yet.; natural substrates
   ids: KEGG R07405; MetaCyc RXN0-743; SABIO-RK 9083; BRENDA BR48707
Gene names in square brackets are Swiss-Prot proteins with that EC number.